Relations of Homo sapiens OR7E37P in Comparative Toxicogenomics Database, through Pathway Commons

OR7E37P is affected by benzo[a]pyrene [PMID 27901495]; benzo[a]pyrene diol epoxide I [PMID 19150397]; fulvestrant [PMID 31601247]; lead(0) [PMID 31636367].